EC 3.8.1.7: 4-chlorobenzoyl-CoA dehalogenase

Reaction catalysed:
- 4-chlorobenzoyl-CoA + H2O = 4-hydroxybenzoyl-CoA + chloride + H(+)
Comments:
- specific for dehalogenation at the 4-position.
- Can dehalogenate substrates bearing fluorine, chlorine, bromine and iodine in the 4-position.
- This enzyme is part of the bacterial 2,4-dichlorobenzoate degradation pathway.
Class: Hydrolases (EC 3.-.-.-) > Acting on halide bonds (EC 3.8.-.-) > In C-halide compounds (EC 3.8.1.-)
Rhea reactions: 4-chlorobenzoyl-CoA + H2O = 4-hydroxybenzoyl-CoA + chloride + H(+) (RHEA:14853)
Pathways recorded on its proteins:
- Xenobiotic degradation; 4-chlorobenzoate degradation; 4-hydroxybenzoate from 4-chlorobenzoate (3)

Swiss-Prot proteins (3 in 2 organisms):
- Arthrobacter sp: fcbB1 (O85078), fcbB2 (Q9LCU3)
- Pseudomonas sp. (strain CBS-3): A5JTM5
